Relations of Homo sapiens PPP1R3A in PhosphoSitePlus, through Pathway Commons

PPP1R3A has its phosphorylation controlled by RPS6KA3 [PMID 10748124, 19764811, 22673903].